Text mining of the figure suggests these Homo sapiens genes: TYR

Caption: Betalain biosynthetic pathway (drawn according to []); TYR, tyrosinase; CYP76AD1, cytochrome P450; DODA, DOPA 4, 5-dioxygenase; BvMYB1/Y; *S, spontaneous steps; GT, glycosyl transferase; AT, acyltransferase; DOPA, 5, 6-dihydroxy-phenylalanine.
Paper: Metabolic Profiling of Pitaya (Hylocereus polyrhizus) during Fruit Development and Maturation. Yawei Wu, et al. Molecules. 2019 Mar;24(6):1114. PMC6470951, F1
Pathway figure: Betalain biosynthetic pathway (drawn according to []); TYR, tyrosinase; CYP76AD1, cytochrome P450; DODA, DOPA 4, 5-dioxygenase; BvMYB1/Y; *S, spontaneous steps; GT, glycosyl transferase; AT, acyltransferase; DOPA, 5, 6-dihydroxy-phenylalanine
